rnasel5 (ZFIN:ZDB-GENE-110124-1)
Organism: Danio rerio
Type: Gene Ontology causal activity model

Annotated activities:
- ZDB-GENE-110124-1 has RNA nuclease activity [direct assay: PMID 21050179]
- ZDB-GENE-110124-1 acts causally upstream of or within hatching [mutant phenotype: PMID 25980932]
- ZDB-GENE-110124-1 acts causally upstream of or within angiogenesis [direct assay: PMID 21050179]
- ZDB-GENE-110124-1 acts causally upstream of or within defense response to Gram-negative bacterium [direct assay: PMID 21050179]
- ZDB-GENE-110124-1 acts causally upstream of or within embryonic morphogenesis [mutant phenotype: PMID 25980932]